DEGs homologous to the genes of the plant-pathogen interaction pathway
Genome-wide analysis of the gene families of resistance gene analogues in cotton and their response to Verticillium wilt. Jie-Yin Chen, et al. BMC Plant Biol. 2015;15:148. PMC4471920, Fig. 5

DEGs homologous to the genes of the plant-pathogen interaction pathway. The DEG genes were screened using FDR < 0.001, p < 0.001, and log2Ratio ≥ |1.0| at all six inoculation time points. The red box represents the differentially expressed RGA genes that map to the plant-pathogen interaction pathway, the pink box represents the other DEGs that map to the plant-pathogen interaction pathway, and the blue and white box represents the reference KEGG pathway (map04626)
